EC 3.1.1.4: phospholipase A2 (BRENDA) (part 18 of 22)
Reaction: phosphatidylcholine + H2O = 1-acylglycerophosphocholine + a carboxylate

Protein in Crotalus durissus cascavella: rattlesnake [Beghini 2000]; studied in [Santos 2011]
Substrates and products in Crotalus durissus cascavella: 4-nitro-3-(octanoyloxy)benzoic acid + H2O -> 3-hydroxy-4-nitrobenzoate + octanoate [Beghini 2000]; 4-nitro-3-octanoyloxybenzoic acid + H2O -> ? [Santos 2011]
Metals and ions in Crotalus durissus cascavella: Ca2+ (requirement, optimal concentration: 10 mM) [Beghini 2000]; Mg2+ (10 mM, increases activity slightly in presence of 1 mM Ca2+) [Beghini 2000]; Mn2+ (10 mM, increases activity slightly in presence of 1 mM Ca2+) [Beghini 2000]
Inhibitors (-) in Crotalus durissus cascavella: crotapotin (allosteric inhibitor, 50% inhibition at 0.001 mg/ml, maximal inhibition at 0.002 mg/ml) [Beghini 2000]; Cu2+ (10 mM) [Beghini 2000]; heparin (allosteric inhibitor) [Beghini 2000]; Zn2+ (10 mM) [Beghini 2000]; 4-bromophenacyl bromide (4-bromophenacyl bromide treatment irreversibly abolishes the neurotoxic effect induced by secretory phospholipase A2) [Santos 2011]; naringin (the enzymatic activity of native secretory phospholipase A2 is virtually abolished by treatment with naringin) [Santos 2011]
Source tissue in Crotalus durissus cascavella: venom [Beghini 2000, Santos 2011]
Subunits in Crotalus durissus cascavella: homodimer (2 * 28000, SDS-PAGE) [Santos 2011]; homodimer (2 * 28900, calculated from amino acid sequence) [Santos 2011]
Molecular weight in Crotalus durissus cascavella: 15000 Da (SDS-PAGE) [Beghini 2000]; 28000 Da (2 * 28000, SDS-PAGE) [Santos 2011]; 28900 Da (2 * 28900, calculated from amino acid sequence) [Santos 2011]
pH optimum in Crotalus durissus cascavella: 8.3 [Beghini 2000]
Temperature optimum in Crotalus durissus cascavella: 35-40 °C [Beghini 2000]
Purification in Crotalus durissus cascavella: mu-Bondapack C18 column chromatography and Superdex 75 gel filtration [Santos 2011]
Names used in Crotalus durissus cascavella: secretory phospholipase A2 [Santos 2011]; sPLA2 [Santos 2011]

Protein in Trimeresurus puniceus: six isoenzymes [Wang 2005]
Substrates and products in Trimeresurus puniceus: L-dipalmitoyl phosphatidylcholine + H2O -> 1-palmitoyl-sn-glycerophosphocholine + palmitate [Wang 2005]
Specific activity in Trimeresurus puniceus: 1.1 µmol/min/mg (isoform Tpu-E6b, presence of Triton X-100, 37°C, pH 7.4) [Wang 2005]; 3.13 µmol/min/mg (isoform Tpu-E6b, presence of deoxycholate, 37°C, pH 7.4) [Wang 2005]; 4.65 µmol/min/mg (isoform Tpu-G6D49, presence of deoxycholate, 37°C, pH 7.4) [Wang 2005]; 5.9 µmol/min/mg (isoform Tpu-G6D49, presence of Triton X-100, 37°C, pH 7.4) [Wang 2005]; 6.5 µmol/min/mg (isoform Tpu-E6a, presence of Triton X-100, 37°C, pH 7.4) [Wang 2005]; 8.4 µmol/min/mg (isoform Tpu-E6c, presence of deoxycholate, 37°C, pH 7.4) [Wang 2005]; 11 µmol/min/mg (isoform Tpu-E6a, presence of deoxycholate, 37°C, pH 7.4) [Wang 2005]; 74.3 µmol/min/mg (isoform Tpu-E6c, presence of Triton X-100, 37°C, pH 7.4) [Wang 2005]
Source tissue in Trimeresurus puniceus: venom [Wang 2005]
Subunits in Trimeresurus puniceus: monomer (1 * 14221, isoform Tpu-K49a, 1 * 14113, isoform Tpu-K49b, 1 * 13913, isoform Tpu-G6D49, 1 * 13723, isoform Tpu-E6a, 1 * 13979, isoform Tpu-E6b, 1 * 13793, isoform Tpu-E6c, ESI-MS) [Wang 2005]
Molecular weight in Trimeresurus puniceus: 13723 Da (1 * 14221, isoform Tpu-K49a, 1 * 14113, isoform Tpu-K49b, 1 * 13913, isoform Tpu-G6D49, 1 * 13723, isoform Tpu-E6a, 1 * 13979, isoform Tpu-E6b, 1 * 13793, isoform Tpu-E6c, ESI-MS) [Wang 2005]; 13793 Da (1 * 14221, isoform Tpu-K49a, 1 * 14113, isoform Tpu-K49b, 1 * 13913, isoform Tpu-G6D49, 1 * 13723, isoform Tpu-E6a, 1 * 13979, isoform Tpu-E6b, 1 * 13793, isoform Tpu-E6c, ESI-MS) [Wang 2005]; 13913 Da (1 * 14221, isoform Tpu-K49a, 1 * 14113, isoform Tpu-K49b, 1 * 13913, isoform Tpu-G6D49, 1 * 13723, isoform Tpu-E6a, 1 * 13979, isoform Tpu-E6b, 1 * 13793, isoform Tpu-E6c, ESI-MS) [Wang 2005]; 13979 Da (1 * 14221, isoform Tpu-K49a, 1 * 14113, isoform Tpu-K49b, 1 * 13913, isoform Tpu-G6D49, 1 * 13723, isoform Tpu-E6a, 1 * 13979, isoform Tpu-E6b, 1 * 13793, isoform Tpu-E6c, ESI-MS) [Wang 2005]; 14113 Da (1 * 14221, isoform Tpu-K49a, 1 * 14113, isoform Tpu-K49b, 1 * 13913, isoform Tpu-G6D49, 1 * 13723, isoform Tpu-E6a, 1 * 13979, isoform Tpu-E6b, 1 * 13793, isoform Tpu-E6c, ESI-MS) [Wang 2005]; 14221 Da (1 * 14221, isoform Tpu-K49a, 1 * 14113, isoform Tpu-K49b, 1 * 13913, isoform Tpu-G6D49, 1 * 13723, isoform Tpu-E6a, 1 * 13979, isoform Tpu-E6b, 1 * 13793, isoform Tpu-E6c, ESI-MS) [Wang 2005]
pI in Trimeresurus puniceus: 4.5 (isoform Tpu-E6b, calculated) [Wang 2005]; 4.7 (isoform Tpu-E6c, calculated) [Wang 2005]; 5.3 (isoform Tpu-E6a, calculated) [Wang 2005]; 8.4 (isoform Tpu-G6D49, calculated) [Wang 2005]; 9.1 (isoform Tpu-K49b, calculated) [Wang 2005]; 9.3 (isoform Tpu-K49a, calculated) [Wang 2005]

Protein in Tribolium castaneum: studied in [Shrestha 2010a]; C0LTQ2 [Shrestha 2010b]
Substrates and products in Tribolium castaneum: 1-hexadecanoyl-2-(1-pyrenedecanoyl)-sn-glycerol-3-phosphocholine + H2O -> ? [Shrestha 2010a]; 1-hexadecanoyl-2-(1-pyrenedecanoyl)-sn-glycerol-3-phosphatidyl choline + H2O -> ? [Shrestha 2010b]
Metals and ions in Tribolium castaneum: Ca2+ (stimulation of activity in the presence of 0.6 mM Ca2+) [Shrestha 2010b]
Activators (+) in Tribolium castaneum: Toll and Imd immune signals induced by bacterial challenge with both Gram-positive (Bacillus subtilis) and negative (Escherichia coli) bacteria to the larvae are linked to the activation of PLA2 [Shrestha 2010a]
Inhibitors (-) in Tribolium castaneum: bromophenacyl bromide (specific sPLA2 inhibitor) [Shrestha 2010b]; dithiothreitol [Shrestha 2010b]; EGTA (almost complete inhibition at 0.06 mM EGTA) [Shrestha 2010b]; sPLA2 is not inhibited by methylarachidonyl fluorophosphonate [Shrestha 2010b]
Expression in Tribolium castaneum: down-regulated (activation of PLA2 is inhibited by dsRNAs specific to different Toll and Imd genes) [Shrestha 2010a]; up-regulated (recognition of bacterial challenge initiates Toll and Imd pathways, which subsequently induces the expression of immune-associated PLA2s as well as gene expression of various AMPs) [Shrestha 2010a]; down-regulated (Xenorhabdus nematophila induces an immunosuppression of target insects by inhibiting phospholipase A2 activity) [Shrestha 2010b]
Localisation in Tribolium castaneum: cytoplasm (hemocytes from larvae treated with dsRNAs of the Toll and Imd genes do not show translocation of their PLA2s near to cell membrane, at which the PLA2s appear to be evenly spread in the cytoplasm) [Shrestha 2010a]; membrane (upon bacterial challenge, hemocytes from control larvae show intracellular translocation of their PLA2s near to cell membrane) [Shrestha 2010a]
Source tissue in Tribolium castaneum: hemocyte [Shrestha 2010a]; larva [Shrestha 2010a]
pH optimum in Tribolium castaneum: 8 [Shrestha 2010b]
Temperature optimum in Tribolium castaneum: 30 °C [Shrestha 2010b]
Cloning in Tribolium castaneum: expressed in Escherichia coli Top10 cells [Shrestha 2010b]
Names used in Tribolium castaneum: immune-associated phospholipase A2 [Shrestha 2010a]; PLA2 [Shrestha 2010a]; secretory phospholipase A2 [Shrestha 2010b]; sPLA2 [Shrestha 2010b]

Protein in Bungarus multicinctus: studied in [Kondo 1981, Kondo 1978a, Kondo 1978b]
Natural substrates and products in Bungarus multicinctus: phosphatidylcholine + H2O -> lysophosphatidylcholine + a fatty acid [Kondo 1981]; phospholipids + H2O -> ? (presynaptic neurotoxicity of neutral PLA2) [Kondo 1981, Kondo 1978a, Kondo 1978b]
Substrates and products in Bungarus multicinctus: phosphatidylcholine + H2O -> 1-acylglycerophosphocholine + fatty acid [Kondo 1981, Kondo 1978a, Kondo 1978b]
Metals and ions in Bungarus multicinctus: Ca2+ (prevents p-bromophenacyl bromide inactivation) [Kondo 1978a]; Ca2+ [Kondo 1978b]
Activators (+) in Bungarus multicinctus: deoxycholate (prevents p-bromophenacyl bromide inactivation) [Kondo 1978a]
Inhibitors (-) in Bungarus multicinctus: p-bromophenacyl bromide [Kondo 1981, Kondo 1978a, Kondo 1978b]
Specific activity in Bungarus multicinctus: 1450 µmol/min/mg (substrate: phosphatidylcholine) [Kondo 1981]; 5.9 µmol/min/mg (substrate: phosphatidylcholine) [Kondo 1978a]
Source tissue in Bungarus multicinctus: venom [Kondo 1981, Kondo 1978a, Kondo 1978b]
Subunits in Bungarus multicinctus: monomer [Kondo 1981]; dimer (1 * 13000 + 1 * 75000, A-chain of beta 1-bungarotoxin = phospholipase A + B-chain, no comment on method) [Kondo 1978b]
Molecular weight in Bungarus multicinctus: 14000 Da (SDS-PAGE) [Kondo 1981]; 13000 Da (A-chain of beta 1-bungarotoxin) [Kondo 1978b]; 75000 Da (1 * 13000 + 1 * 75000, A-chain of beta 1-bungarotoxin = phospholipase A + B-chain, no comment on method) [Kondo 1978b]
pH optimum in Bungarus multicinctus: 8-9.5 (substrate: phosphatidylcholine) [Kondo 1981]; 8 (substrate: dispersed phosphatidylcholine) [Kondo 1978a]
pH range in Bungarus multicinctus: 6-9 [Kondo 1978a]
pH stability in Bungarus multicinctus: 2-10 (even after incubation at 37°C for 20 hours) [Kondo 1981]; 2-8 (full activity after 20 h at 37°C in acidic medium) [Kondo 1978a]
Purification in Bungarus multicinctus: ion-exchange chromatography, gel filtration, 16.3fold [Kondo 1981]; p-bromophenacyl bromide modified enzyme, column chromatography [Kondo 1978b]

Protein in Agkistrodon piscivorus piscivorus: studied in [Linderoth 2008, Heiner 2008, Madsen 2011]
Natural substrates and products in Agkistrodon piscivorus piscivorus: the ability of secretory phospholipase A2 to hydrolyze cell membranes is highly dependent on the physical properties of the membrane, overview [Heiner 2008]
Substrates and products in Agkistrodon piscivorus piscivorus: molecular basis of phospholipase A2 activity toward phospholipids with sn-1 substitutions, molecular dynamics simulations, substrate binding structures comparisons with different compounds using the crystal structures of the enzymes from Apis mellifera and Homo sapiens, overview [Linderoth 2008]; 6-dodecanoyl-2-dimethylaminonaphthalene + H2O -> ? [Heiner 2008]; acrylodan-labeled fatty acid-binding protein + H2O -> ? [Heiner 2008]; (2'R,2S)-2,3-dihydroxypropyl 2'-octadecanoyloxy-5'-hexadecyloxy-5'-oxopentan-1'-yl phosphate + H2O -> ? [Madsen 2011]; (2S,2'S,3R)-2,3-dihydroxypropyl 2',3'-octadecanoyloxy-nonadecyl phosphate + H2O -> ? [Madsen 2011]; (2S,2'S,3S)-2,3-dihydroxypropyl 2',3'-octadecanoyloxy-nonadecyl phosphate + H2O -> ? [Madsen 2011]; (R)-1,2-dipalmitoyl-glycero-3-phosphocholine + H2O -> ? [Madsen 2011]; (R)-1,2-dipalmitoyl-glycero-3-phosphoglycerol + H2O -> ? [Madsen 2011]; (R)-1-O-hexadecyl-2-palmitoyl-sn-glycero-3-phoshocholine + H2O -> ? [Madsen 2011]
Activators (+) in Agkistrodon piscivorus piscivorus: ionomycin [Heiner 2008]; methyl-beta-cyclodextrin (mediates hydrolysis of cholesterol in membranes by sPLA2, overview) [Heiner 2008]
Localisation in Agkistrodon piscivorus piscivorus: extracellular (sPLA2 is secreted) [Linderoth 2008]; extracellular [Heiner 2008]
Source tissue in Agkistrodon piscivorus piscivorus: venom [Linderoth 2008, Heiner 2008, Madsen 2011]
pH optimum in Agkistrodon piscivorus piscivorus: 7.5 (assay at) [Linderoth 2008]; 7.4 (assay at) [Heiner 2008]
Temperature optimum in Agkistrodon piscivorus piscivorus: 37 °C (assay at) [Heiner 2008]
Names used in Agkistrodon piscivorus piscivorus: secretory phospholipase A2 type IIA [Linderoth 2008]; sPLA2 [Linderoth 2008, Heiner 2008, Madsen 2011]; secretory phospholipase A2 [Heiner 2008, Madsen 2011]; A2-IIA [Madsen 2011]

Protein in Cavia porcellus: studied in [Tojo 1993]
Natural substrates and products in Cavia porcellus: phospholipids + H2O -> ? [Tojo 1993]
Substrates and products in Cavia porcellus: 1-O-hexadecyl-2-oleoyl-sn-glycero-3-phosphocholine + H2O -> 1-O-hexadecyl-sn-glycero-3-phosphocholine + oleate [Tojo 1993]; 1-palmitoyl-2-oleoyl-sn-glycero-3-phosphoethanolamine + H2O -> 1-palmitoyl-2-oleoyl-sn-glycero-3-phosphoglycerol + H2O [Tojo 1993]
Metals and ions in Cavia porcellus: Ca2+ [Tojo 1993]
Inhibitors (-) in Cavia porcellus: anti-peptide antibody [Tojo 1993]; EGTA [Tojo 1993]
Specific activity in Cavia porcellus: 0.12 µmol/min/mg (pancreas, substrate: mixed micelles of 1-palmitoyl-2-oleolyl-sn-glycero-3-phosphoethanolamine and deoxycholate) [Tojo 1993]; 0.211 µmol/min/mg (pancreas, substrate: 1-O-hexadecyl-oleolyl-sn-glycero-3-phosphocholine) [Tojo 1993]; 0.45 µmol/min/mg (antrum, substrate: mixed micelles of 1-palmitoyl-2-oleolyl-sn-glycero-3-phosphoethanolamine and deoxycholate) [Tojo 1993]; 8.4 µmol/min/mg (gastric juice, substrate: mixed micelles of 1-palmitoyl-2-oleolyl-sn-glycero-3-phosphoethanolamine and deoxycholate) [Tojo 1993]; 20 µmol/min/mg (fundus, substrate: mixed micelles of 1-palmitoyl-2-oleolyl-sn-glycero-3-phosphoethanolamine and deoxycholate) [Tojo 1993]; 1000 µmol/min/mg (gastric juice, substrate: 1-palmitoyl-2-oleolyl-sn-glycero-3-phosphoethanolamine) [Tojo 1993]; 1030 µmol/min/mg (gastric mucosa, substrate: 1-palmitoyl-2-oleolyl-sn-glycero-3-phosphoethanolamine) [Tojo 1993]
Localisation in Cavia porcellus: secretory granule [Tojo 1993]
Source tissue in Cavia porcellus: pancreas [Tojo 1993]; stomach (gastric mucosa and juices) [Tojo 1993]
Molecular weight in Cavia porcellus: 13900 Da (HPLC-electrospray mass spectrometry) [Tojo 1993]
pH optimum in Cavia porcellus: 7-9 (gastric PLA2, no activity detected below pH 5.0) [Tojo 1993]
Purification in Cavia porcellus: reverse-phase HPLC, gel filtration, from gastric juice, 180fold [Tojo 1993]; reverse-phase HPLC, gel filtration, from gastric mucosa, 51.5fold [Tojo 1993]; reverse-phase HPLC, gel filtration, from pancreas, more than 34.7fold [Tojo 1993]

Protein in Equus caballus: studied in [Donne-Op den Kelder 1983]; PLA2G4A (O77793) (horse) [Forsell 2000]
Natural substrates and products in Equus caballus: phospholipids + H2O -> ? [Donne-Op den Kelder 1983]
Substrates and products in Equus caballus: 1,2-dioctanoyl-sn-glycero-3-phosphocholine + H2O -> 1-octanoyl-sn-glycero-3-phosphocholine + octanoate [Donne-Op den Kelder 1983]; 1-palmitoyl-2-arachidonylphosphocholine + H2O -> 1-palmitoyl-glycerophosphocholine + arachidonic acid [Forsell 2000]; 1-palmitoyl-2-arachidonylphosphoethanolamine + H2O -> 1-palmitoyl-glycerophosphoethanolamine + arachidonic acid [Forsell 2000]; 1-stearoyl-2-arachidonylphosphocholine + H2O -> 1-stearoyl-glycerophosphocholine + stearic acid [Forsell 2000]
Metals and ions in Equus caballus: Ca2+ (two Ca2+ binding sites, first Ca2+ is strongly bound and essential for enzyme activity, the second binds more weakly and improves the enzymes affinity for lipid-water interfaces) [Donne-Op den Kelder 1983]; Ca2+ (dependent) [Forsell 2000]
Inhibitors (-) in Equus caballus: arachidonyl trifluoromethyl ketone (inhibits dose-dependently) [Forsell 2000]; EGTA [Forsell 2000]
Specific activity in Equus caballus: 6671 µmol/min/mg (pH6, micellar 1,2-dioctanoyl-sn-glycero-3-phosphocholine, 0.79 mM Ca2+) [Donne-Op den Kelder 1983]; 0.0106 µmol/min/mg (1-palmitoyl-2-arachidonylphosphocholine as substrate) [Forsell 2000]; 0.0156 µmol/min/mg (1-stearoyl-2-arachidonylphosphocholine as substrate) [Forsell 2000]; 0.0225 µmol/min/mg (1-palmitoyl-2-arachidonylphosphoethanolamine as substrate) [Forsell 2000]
Localisation in Equus caballus: cytosol [Forsell 2000]
Source tissue in Equus caballus: pancreas [Donne-Op den Kelder 1983]; leukocyte [Forsell 2000]
Post-translational modification in Equus caballus: phosphoprotein [Forsell 2000]
Molecular weight in Equus caballus: 13900 Da (amino acid composition analysis) [Donne-Op den Kelder 1983]; 105000 Da (SDS-PAGE) [Forsell 2000]

Protein in Exaiptasia diaphana: sea anemone [Valentin 2000, Grotendorst 2000]
Substrates and products in Exaiptasia diaphana: D,L-alpha-dipalmitoyl phosphatidylcholine + H2O -> ? [Grotendorst 2000]; L-alpha-dipalmitoyl phosphatidylcholine + H2O -> ? [Grotendorst 2000]
Metals and ions in Exaiptasia diaphana: Ca2+ (dependent) [Valentin 2000]; Ca2+ (requirement) [Grotendorst 2000]; Mg2+ (activates) [Grotendorst 2000]; Mn2+ (activates) [Grotendorst 2000]
Activators (+) in Exaiptasia diaphana: Lipid (enzyme is surface activated by aggregated lipids such as mixed micelles of detergent and phospholipid) [Grotendorst 2000]; Triton X-100 (activates at 0.166 mM and 0.333 mM) [Grotendorst 2000]
Inhibitors (-) in Exaiptasia diaphana: Ba2+ (inactivates) [Grotendorst 2000]; Zn2+ (inhibits in the presence of Ca2+, inactivates in the absence of Ca2+) [Grotendorst 2000]
KM in Exaiptasia diaphana: 0.65 mM for L-alpha-dipalmitoyl phosphatidylcholine (pH 7.4, 40°C) [Grotendorst 2000]; 1.5 mM for Ca2+ (pH 7.4, 40°C) [Grotendorst 2000]; 3.6 mM for Mg2+ (pH 7.4, 40°C) [Grotendorst 2000]; 12 mM for Mn2+ (pH 7.4, 40°C) [Grotendorst 2000]
Source tissue in Exaiptasia diaphana: venom [Valentin 2000]
Molecular weight in Exaiptasia diaphana: 43000 Da (44000 Da and 43000 Da) [Valentin 2000]; 44000 Da (44000 Da and 43000 Da) [Valentin 2000]
pH optimum in Exaiptasia diaphana: 7.7 (narrow pH optimum) [Grotendorst 2000]
Thermal stability in Exaiptasia diaphana: 40 °C (unstable above) [Grotendorst 2000]; 56 °C (50% loss of activity after 25 min) [Grotendorst 2000]

Protein in Escherichia coli: K-12 [Tamori 1979]
Natural substrates and products in Escherichia coli: phospholipids + H2O -> ? [Tamori 1979]
Substrates and products in Escherichia coli: phosphatidylcholine + H2O -> 1-acylglycerophosphocholine + fatty acid [Tamori 1979]; phosphatidylethanolamine + H2O -> 1-acylglycerophosphorylethanolamine + fatty acid [Tamori 1979]
Activators (+) in Escherichia coli: Triton X-100 [Tamori 1979]
KM in Escherichia coli: 0.067 mM for phosphatidylethanolamine (active enzyme) [Tamori 1979]; 0.167 mM for phosphatidylethanolamine (inactivated enzyme) [Tamori 1979]
Localisation in Escherichia coli: plasma membrane [Tamori 1979]
Molecular weight in Escherichia coli: 21000 Da (SDS-PAGE) [Tamori 1979]; 29000 Da (SDS-PAGE, enzyme previously inactivated by heat treatment at 80°C or boiled in solution containing SDS) [Tamori 1979]
Temperature optimum in Escherichia coli: 37-43 °C [Tamori 1979]
Thermal stability in Escherichia coli: 30-70 °C (aqueous solution of purified enzyme, with Triton X-100) [Tamori 1979]; 37-70 °C (aqueous solution of purified enzyme, without Triton X-100) [Tamori 1979]; 100 °C (crude preparation, even activation observable) [Tamori 1979]
Stability in Escherichia coli: detergent-resistant enzyme, Triton X-100 prevents the enzymes thermal inactivation at 37øC [Tamori 1979]; sodium cholate prevents the enzymes thermal inactivation at 37øC [Tamori 1979]; sodium deoxycholate prevents the enzymes thermal inactivation at 37øC [Tamori 1979]; Span 40 prevents the enzymes thermal inactivation at 37C > [Tamori 1979]
Storage in Escherichia coli: -20°C [Tamori 1979]
Purification in Escherichia coli: gel chromatography [Tamori 1979]

Protein in Aeropyrum pernix: var. K1, bifunctional enzyme bwith both phospholipase A2 and esterase activity [Wang 2004]
Substrates and products in Aeropyrum pernix: no substrate: p-nitrophenyl palmitate, p-nitrophenyl stearate [Wang 2004]; p-nitrophenyl laurate + H2O -> p-nitrophenol + laurate (23.7% of the activity with p-nitrophenyl propionate) [Wang 2004]; p-nitrophenyl octanoate + H2O -> p-nitrophenol + octanoic acid (79.5% of the activity with p-nitrophenyl propionate) [Wang 2004]; p-nitrophenyl propionate + H2O -> p-nitrophenol + propionate [Wang 2004]
Metals and ions in Aeropyrum pernix: no requirement for Ca2+ [Wang 2004]
Inhibitors (-) in Aeropyrum pernix: CaCl2 (1 mM, residual activity 82.1%) [Wang 2004]; KCl (1 mM, residual activity 78.9%) [Wang 2004]; MgCl2 (1 mM, residual activity 71.6%) [Wang 2004]; not inhibitory: EDTA [Wang 2004]; NaCl (1 mM, residual activity 58.5%) [Wang 2004]; ZnCl2 (1 mM, no residual activity) [Wang 2004]
KM in Aeropyrum pernix: 0.103 mM for p-nitrophenyl propionate (90°C, pH 8.0) [Wang 2004]
kcat in Aeropyrum pernix: 39 s-1 for p-nitrophenyl propionate (90°C, pH 8.0) [Wang 2004]
Specific activity in Aeropyrum pernix: 249 µmol/min/mg (90°C, pH 8.0) [Wang 2004]
Subunits in Aeropyrum pernix: x * 18000, SDS-PAGE [Wang 2004]
Molecular weight in Aeropyrum pernix: 18000 Da (x * 18000, SDS-PAGE) [Wang 2004]
Temperature optimum in Aeropyrum pernix: 90 °C [Wang 2004]
Thermal stability in Aeropyrum pernix: 100 °C (half-life of about 1 h) [Wang 2004]
Cloning in Aeropyrum pernix: expression in Escherichia coli [Wang 2004]

Protein in Protobothrops mangshanensis: P84776 (formerly Trimeresurus mangshanensis or Ermia mangshanensis) [Murakami 2007]; P84776 [Murakami 2008]
Natural substrates and products in Protobothrops mangshanensis: zhaoermiatoxin induces oedema and strong myonecrosis without detectable PLA2 catalytic activity, overview [Murakami 2007]; zhaoermiatoxin is highly myotoxic and displays high myonecrotic and edema activities [Murakami 2008]
Substrates and products in Protobothrops mangshanensis: PEG 400 molecule binding structure, determination and analysis, overview [Murakami 2008]
Metals and ions in Protobothrops mangshanensis: Ca2+ (binding site structure analysis, overview) [Murakami 2008]
Localisation in Protobothrops mangshanensis: extracellular [Murakami 2008]
Source tissue in Protobothrops mangshanensis: venom [Murakami 2007, Murakami 2008]
Variants in Protobothrops mangshanensis: K49R (catalytically inactive enzyme, the orientation of the Arg49 side chain results in a similar binding mode to that observed in the Lys49 PLA2s) [Murakami 2008]
Subunits in Protobothrops mangshanensis: dimer (2 * 13972) [Murakami 2007]; x * 13972, amino acid sequence calculation [Murakami 2008]; structure molecular modelling [Murakami 2008]
Molecular weight in Protobothrops mangshanensis: 13972 Da (2 * 13972) [Murakami 2007]; 13972 Da (x * 13972, amino acid sequence calculation) [Murakami 2008]
Crystal structure in Protobothrops mangshanensis: purified enzyme, hanging-drop vapour-diffusion method, 0.001 ml of protein solution containing 30 mg/ml protein in 20 mM HEPES buffer, pH 7.5, is mixed with an equal volume of reservoir solution containing 0.2 M ammonium sulfate, 0.1 M sodium cacodylate trihydrate, pH 6.5, and 30% w/v polyethylene glycol 8000, room temperature, 2 months, X-ray diffraction structure determination and analysis at 2.05 A resolution [Murakami 2007]; mutant K49R, X-ray diffraction structure determination and analysis at 2.05 A resolution, molecular replacement technique [Murakami 2008]
Names used in Protobothrops mangshanensis: Arg49 phospholipase A2 homologue [Murakami 2007]; Arg49 phospholipase A2 homologue is a member of the PLA2-homologue family that possesses an arginine residue at position 49, probably arising from a secondary K49R substitution [Murakami 2007]; the toxin is a group II phospholipase A2 [Murakami 2008]; zhaoermiatoxin [Murakami 2008]

Protein in Bothrops alternatus: P86453 (mycotoxin II) [Ponce-Soto 2007]; studied in [Dias 2018]
Natural substrates and products in Bothrops alternatus: BaTX induces myonecrosis and edema in vivo in mice upon intramuscular or subcutaneous injection, respectively, in vitro, the enzyme rapidly lysed skeletal muscle myoblasts, and causes a potent blockade of neuromuscular transmission in young chicken biventer cervicis preparations, overview [Ponce-Soto 2007]
Substrates and products in Bothrops alternatus: 4-nitro-3-octanoyloxybenzoic acid + H2O -> ? [Ponce-Soto 2007]
Function in Bothrops alternatus: the enzyme displayed an anticoagulant action, inhibition of platelet aggregation induced by epinephrine (about 80%) and ADP (24%). The enzyme induces myonecrosis and the release of cytokines (IL-10, IL-12 and TNF-alpha) in macrophages culture [Dias 2018]
Localisation in Bothrops alternatus: extracellular [Ponce-Soto 2007]
Source tissue in Bothrops alternatus: venom [Ponce-Soto 2007, Dias 2018]
Subunits in Bothrops alternatus: x * 13898.71, BaTX, MALDI-TOF mass spectrometry [Ponce-Soto 2007]; x * 17000, SDS-PAGE [Dias 2018]
Molecular weight in Bothrops alternatus: 14075 Da (MALDI TOF/TOF) [Dias 2018]; 17000 Da (SDS-PAGE) [Dias 2018]
pH optimum in Bothrops alternatus: 8 (assay at) [Ponce-Soto 2007]
Temperature optimum in Bothrops alternatus: 37 °C (assay at) [Ponce-Soto 2007]
pI in Bothrops alternatus: 8.63 (BaTX, sequence calculation) [Ponce-Soto 2007]; 4.4 [Dias 2018]
Purification in Bothrops alternatus: native enzyme from venom by gel filtration [Ponce-Soto 2007]
Names used in Bothrops alternatus: BaTX [Ponce-Soto 2007]; Lys49 phospholipase A2 homologue [Ponce-Soto 2007]; mycotoxin II [Ponce-Soto 2007]; BaltPLA2 [Dias 2018]

Protein in Struthio camelus: studied in [Ben Bacha 2007, Zarai 2010]
Natural substrates and products in Struthio camelus: phosphatidylcholine + H2O -> 1-acylglycerophosphocholine + a carboxylate [Ben Bacha 2007]
Substrates and products in Struthio camelus: phosphatidylcholine + H2O -> 1-acylglycerophosphocholine + a carboxylate (substrate is derived from egg yolk) [Ben Bacha 2007]
Metals and ions in Struthio camelus: Ca2+ (required for activity) [Ben Bacha 2007]; sodium taurodeoxycholate (activates) [Ben Bacha 2007]
Specific activity in Struthio camelus: 840 µmol/min/mg (purified enzyme) [Ben Bacha 2007]
Function in Struthio camelus: physiological function (does not show any hemolysis activity in intact erythrocytes. Is active at low surface pressure) [Zarai 2010]
Source tissue in Struthio camelus: pancreas [Ben Bacha 2007]
Subunits in Struthio camelus: monomer (1 * 13773.93, pancreatic PLA2, mass spectrometry) [Ben Bacha 2007]
Molecular weight in Struthio camelus: 14000 Da (pancreatic PLA2, gel filtration) [Ben Bacha 2007]
pH optimum in Struthio camelus: 8.2 (assay at) [Ben Bacha 2007]
Temperature optimum in Struthio camelus: 37-40 °C [Ben Bacha 2007]
Temperature range in Struthio camelus: 20-55 °C (activity range) [Ben Bacha 2007]
pH stability in Struthio camelus: 2-11 (10 min, purified pancreatic PLA2, stable) [Ben Bacha 2007]
Thermal stability in Struthio camelus: 70 °C (20 min, purified pancreatic PLA2, over 80% remaining activity, 70% reamining activity after 1.5 h) [Ben Bacha 2007]
Purification in Struthio camelus: native enzyme 280fold from delipidated pancreas by heat treatment at 70°C, ammonium sulfate and ethanol fractionation, anion exchange chromatography, and gel filtration to homogeneity [Ben Bacha 2007]
Names used in Struthio camelus: OPLA2 [Ben Bacha 2007]; pancreatic phospholipase A2 [Ben Bacha 2007]; phospholipase A2 [Zarai 2010]; PLA2 [Zarai 2010]

References:
[Tojo 1993] Tojo, H.; Ying, Z.; Okamoto, M. Purification and characterization of guinea pig gastric phospholipase A2 of the pancreatic type (1993), Eur. J. Biochem., 215, 81-90.
[Donne-Op den Kelder 1983] Donne-Op den Kelder, G.M.; de Haas, G.H.; Egmond, M.R. Localization of the second calcium ion binding site in porcine and equine phospholipase A2 (1983), Biochemistry, 22, 2470-2478.
[Kondo 1981] Kondo, K.; Toda, H.; Narita, K. Purification and characterization of phospholipase A2 from Bungarus multicinctus venom (1981), J. Biochem., 89, 29-36.
[Tamori 1979] Tamori, Y.; Nishijima, M.; Nojima, S. Properties of purified detergent-resistant phospholipase A of Escherichia coli K-12 (1979), J. Biochem., 86, 1129-1138.
[Kondo 1978a] Kondo, K.; Toda, H.; Narita, K. Characterisation of phospholipase A activity of b 1-Bungarotoxin from Bungarus multicinctus venom (1978), J. Biochem., 84, 1291-1300.
[Kondo 1978b] Kondo, K.; Toda, H.; Narita, K. Characterisation of phospholipase A activity of b 1-Bungarotoxin from Bungarus multicinctus venom (1978), J. Biochem., 84, 1301-1308.
[Valentin 2000] Valentin, E.; Lambeau, G. What can venom phospholipases A2 tell us about the functional diversity of mammalian secreted phospholipases A2? (2000), Biochimie, 82, 815-831.
[Forsell 2000] Forsell, P.K.A.L.; Lindberg, A.; Karlsson, S.; Lindgren, J.A.; Claesson, H.E. Purification, characterization, and cDNA sequencing of cytosolic phospholipase A2 from equine neutrophils (2000), J. Lipid Res., 41, 1222-1230.
[Beghini 2000] Beghini, D.G.; Toyama, M.H.; Hyslop, S.; Sodek, L.; Novello, J.C.; Marangoni, S. Enzymatic characterization of a novel phospholipase A2 from Crotalus durissus cascavella rattlesnake (Maracamboia) venom (2000), J. Protein Chem., 19, 603-607.
[Grotendorst 2000] Grotendorst, G.R.; Hessinger, D.A. Enzymatic characterization of the major phospholipase A2 component of sea anemone (Aiptasia pallida) nematocyst venom (2000), Toxicon, 38, 931-943.
[Wang 2005] Wang, Y.M.; Peng, H.F.; Tsai, I.H. Unusual venom phospholipases A2 of two primitive tree vipers Trimeresurus puniceus and Trimeresurus borneensis (2005), FEBS J., 272, 3015-3025.
[Wang 2004] Wang, B.; Lu, D.; Gao, R.; Yang, Z.; Cao, S.; Feng, Y. A novel phospholipase A2/esterase from hyperthermophilic archaeon Aeropyrum pernix K1 (2004), Protein Expr. Purif., 35, 199-205.
[Murakami 2007] Murakami, M.T.; Kuch, U.; Mebs, D.; Arni, R.K. Crystallization and preliminary X-ray diffraction analysis of a novel Arg49 phospholipase A2 homologue from Zhaoermia mangshanensis venom (2007), Acta Crystallogr. Sect. F, 63, 605-607.
[Ponce-Soto 2007] Ponce-Soto, L.A.; Lomonte, B.; Gutierrez, J.M.; Rodrigues-Simioni, L.; Novello, J.C.; Marangoni, S. Structural and functional properties of BaTX, a new Lys49 phospholipase A2 homologue isolated from the venom of the snake Bothrops alternatus (2007), Biochim. Biophys. Acta, 1770, 585-593.
[Ben Bacha 2007] Ben Bacha, A.; Gargouri, Y.; Bezzine, S.; Mosbah, H.; Mejdoub, H. Ostrich pancreatic phospholipase A2: purification and biochemical characterization (2007), J. Chromatogr. B, 857, 108-114.
[Linderoth 2008] Linderoth, L.; Andresen, T.L.; Joergensen, K.; Madsen, R.; Peters, G.H. Molecular basis of phospholipase A2 activity toward phospholipids with sn-1 substitutions (2008), Biophys. J., 94, 14-26.
[Heiner 2008] Heiner, A.L.; Gibbons, E.; Fairbourn, J.L.; Gonzalez, L.J.; McLemore, C.O.; Brueseke, T.J.; Judd, A.M.; Bell, J.D. Effects of cholesterol on physical properties of human erythrocyte membranes: impact on susceptibility to hydrolysis by secretory phospholipase A2 (2008), Biophys. J., 94, 3084-3093.
[Murakami 2008] Murakami, M.T.; Kuch, U.; Betzel, C.; Mebs, D.; Arni, R.K. Crystal structure of a novel myotoxic Arg49 phospholipase A2 homolog (zhaoermiatoxin) from Zhaoermia mangshanensis snake venom: insights into Arg49 coordination and the role of Lys122 in the polarization of the C-terminus (2008), Toxicon, 51, 723-735.
[Zarai 2010] Zarai, Z.; Bacha, A.B.; Horchani, H.; Bezzine, S.; Zouari, N.; Gargouri, Y.; Mejdoub, H. A novel hepatopancreatic phospholipase A2 from Hexaplex trunculus with digestive and toxic activities (2010), Arch. Biochem. Biophys., 494, 121-129.
[Shrestha 2010a] Shrestha, S.; Kim, Y. Activation of immune-associated phospholipase A2 is functionally linked to Toll/Imd signal pathways in the red flour beetle, Tribolium castaneum (2010), Dev. Comp. Immunol., 34, 530-537.
[Shrestha 2010b] Shrestha, S.; Kim, Y. Biochemical characteristics of immune-associated phospholipase A2 and its inhibition by an entomopathogenic bacterium, Xenorhabdus nematophila (2010), J. Microbiol., 47, 774-782.
[Madsen 2011] Madsen, J.J.; Linderoth, L.; Subramanian, A.K.; Andresen, T.L.; Peters, G.H. Secretory phospholipase A2 activity toward diverse substrates (2011), J. Phys. Chem. B, 115, 6853-6861.
[Santos 2011] Santos, M.; Toyama, D.; Oliveira, S.; Cotrim, C.; Diz-Filho, E.; Fagundes, F.; Soares, V.; Aparicio, R.; Toyama, M. Modulation of the pharmacological activities of secretory phospholipase A2 from Crotalus durissus cascavella induced by naringin (2011), Molecules, 16, 738-761.
[Dias 2018] Dias, E.H.V.; Dos Santos Paschoal, T.; da Silva, A.P.; da Cunha Pereira, D.F.; de Sousa Simamoto, B.B.; Matias, M.S.; Santiago, F.M.; Rosa, J.C.; Soares, A.; Santos-Filho, N.A.; de Oliveira, F.; Mamede, C.C.N. BaltPLA2 A new phospholipase A2 from Bothrops alternatus snake venom with antiplatelet aggregation activity (2018), Protein Pept. Lett., 25, 943-952 .